Transfer of cobalamin to the portal blood
KEGG network element N01807, Homo sapiens
Type: Reference

Definition
R-Cbl(lysosome) -- LMBRD1+ABCD4 -> R-Cbl(cyto) -- ABCC1 -> R-Cbl(ECM)+TCN2 -- CD320

Steps
Step 1: R-Cbl(lysosome) (Cyanocobalamin, Methylcobalamin, Cobamide coenzyme, Hydroxocobalamin) is converted or moved to R-Cbl(cyto) (Cyanocobalamin, Methylcobalamin, Cobamide coenzyme, Hydroxocobalamin) by LMBRD1+ABCD4.
Step 2: R-Cbl(cyto) is converted or moved to R-Cbl(ECM)+TCN2 ((Cyanocobalamin, Methylcobalamin, Cobamide coenzyme, Hydroxocobalamin)+TCN2) by ABCC1.
Step 3: R-Cbl(ECM)+TCN2 binds CD320.

Metabolites
Cyanocobalamin (C02823)
Methylcobalamin (C06453)
Cobamide coenzyme (C00194)
Hydroxocobalamin (C08230)

Genes
LMBRD1; LMBR1 domain containing 1 (GeneID 55788)
ABCD4; ATP binding cassette subfamily D member 4 (GeneID 5826)
ABCC1; ATP binding cassette subfamily C member 1 (ABCC1 blood group) (GeneID 4363)
TCN2; transcobalamin 2 (GeneID 6948)
CD320; CD320 molecule (GeneID 51293)

Network maps
Cobalamin transport and metabolism (nt06538)

Pathways
Cobalamin transport and metabolism (hsa04980)

References
Green R. Ins and outs of cellular cobalamin transport. Blood 115:1476-7 (2010) doi:10.1182/blood-2009-12-254037
Kosa M et al. Vitamin B12 (Cobalamin): Its Fate from Ingestion to Metabolism with Particular Emphasis on Diagnostic Approaches of Acquired Neonatal/Infantile Deficiency  Detected by Newborn Screening. Metabolites 12:metabo12111104 (2022) doi:10.3390/metabo12111104
Kawaguchi K et al. Translocation of the ABC transporter ABCD4 from the endoplasmic reticulum to lysosomes requires the escort protein LMBD1. Sci Rep 6:30183 (2016) doi:10.1038/srep30183
Quadros EV et al. Transcobalamin II synthesized in the intestinal villi facilitates transfer of cobalamin to the portal blood. Am J Physiol 277:G161-6 (1999) doi:10.1152/ajpgi.1999.277.1.G161
